Ortholog: pre-B-cell leukemia transcription factor 3
KEGG ortholog K15610
Symbol: PBX3

## Pathways
Transcriptional misregulation in cancer (map05202)

## Functional classification
KEGG Orthology (KO) > Brite Hierarchies > Protein families: genetic information processing > Transcription factors
Transcription factors > Eukaryotic type > Helix-turn-helix > Homeo domain TALE

## Genes in model organisms
Homo sapiens (human): PBX3
Mus musculus (house mouse): Pbx3
Rattus norvegicus (rat): Pbx3
Danio rerio (zebrafish): pbx3a, pbx3b

## References
Monica K et al. PBX2 and PBX3, new homeobox genes with extensive homology to the human proto-oncogene PBX1. Mol Cell Biol 11:6149-57 (1991) PMID:1682799
Laurent A et al. PBX proteins: much more than Hox cofactors. Int J Dev Biol 52:9-20 (2008) doi:10.1387/ijdb.072304al
